Pathway: quercetin degradation
Organism: Aspergillus japonicus

Class: Flavonoid metabolism

Member: Quercetin 2,3-dioxygenase, UniProt Q7SIC2, EC 1.13.11.24
  quercetin + O2 = 2-(3,4-dihydroxybenzoyloxy)-4,6-dihydroxybenzoate + CO [RHEA:15381]
  Cofactors: Cu cation
  Regulation: Inhibited by diethyldithiocarbamate and kojic acid.
  Function: Performs the first step in the degradation of the flavonoid quercetin by a dioxygenase reaction. The enzyme catalyzes the cleavage of the O-heteroaromatic ring of the flavonol quercetin yielding the depside 2-protocatechuoyl-phloroglucinol carboxylic acid and carbon monoxide. This involves the remarkable dioxygenolytic cleavage of two carbon-carbon bonds.
